A compound

Properties
  Formula: C22H36O2
  Exact mass: 332.2715
  Mol weight: 332.52

The compound described above: 5alpha-Androstan-17beta-ol propionate
KEGG compound C15373

Cross-references
  PubChem: 17396370
  ChEBI: 79875
  NIKKAJI: J2.794.266K
